MNXR99721: Galactoside 2-alpha-L-fucosyltransferase 1

Reaction: GDP (MNXM1103285) + Type IH glycolipid (MNXM91322) = Lc4Cer (MNXM1103928) + GDP-L-fucose (MNXM1364175)
Not balanced or not checked.
EC numbers: 2.4.1.69 (type 1 galactoside alpha-(1,2)-fucosyltransferase)

The same reaction in each source database:
- BiGG FUT12g (Galactoside 2-alpha-L-fucosyltransferase 1): GDP C10H12N5O11P2 + H+ + Type IH glycolipid = Lc4Cer + GDP-L-fucose
